Measured equilibrium constants and enthalpies of enzyme-catalysed reactions
Nicotinate D-ribonucleotide(aq) + pyrophosphate(aq) = nicotinic acid(aq) + 5-Phospho-alpha-D-ribose 1-diphosphate(aq)
  93VIN/GRU Method: radioactivity.
  - K' 1.5, T 303.15 K, pH 8, rating C

Thermodynamics of the reactions of nicotinate phosphoribosyltransferase (EC 2.4.2.11), NIST TECRDB.